Epimerization: reactions of human microbiome metabolites

Source: MiMeDB, the Microbial Metabolites Database

Reactions (main precursor => main product)
Diaminopimelic acid => Meso-2,6-Diaminoheptanedioate; enzyme: Diaminopimelate epimerase; found in 1 microbe, among them Escherichia coli; source PathBank
L-ribulose 5-phosphate => Xylulose 5-phosphate; enzyme: L-ribulose-5-phosphate 4-epimerase UlaF; found in 1 microbe, among them Escherichia coli; source PathBank
L-Xylulose 5-phosphate => L-ribulose 5-phosphate; enzyme: L-ribulose-5-phosphate 3-epimerase UlaE; found in 1 microbe, among them Escherichia coli; source PathBank
L-ribulose 5-phosphate => Xylulose 5-phosphate; enzyme: L-ribulose-5-phosphate 4-epimerase SgbE; found in 1 microbe, among them Escherichia coli; source PathBank
beta-D-Galactose => D-Galactose; enzyme: Aldose 1-epimerase; found in 1 microbe, among them Escherichia coli; source PathBank
D-Allulose-6-phosphate => beta-D-Fructofuranose 6-phosphate; enzyme: D-allulose-6-phosphate 3-epimerase; found in 1 microbe, among them Escherichia coli; source PathBank
Uridine diphosphate-N-acetylglucosamine => UDP-N-Acetyl-D-mannosamine; enzyme: UDP-N-acetylglucosamine 2-epimerase; found in 1 microbe, among them Escherichia coli; source PathBank
N-Acetyl-D-mannosamine 6-phosphate => N-Acetyl-D-Glucosamine 6-Phosphate; enzyme: Putative N-acetylmannosamine-6-phosphate 2-epimerase; found in 1 microbe, among them Escherichia coli; source PathBank
7,8-dihydroneopterin 3'-triphosphate => Dihydromonapterin-triphosphate; enzyme: Dihydroneopterin triphosphate 2'-epimerase; found in 1 microbe, among them Escherichia coli; source PathBank
Fructoselysine => 1-[(5-Amino-5-carboxypentyl)amino]-1-deoxyfructose; enzyme: Fructoselysine 3-epimerase; found in 1 microbe, among them Escherichia coli; source PathBank
ADP-D-Glycero-D-manno-heptose => ADP-L-glycero-beta-D-manno-heptose; enzyme: ADP-L-glycero-D-manno-heptose-6-epimerase; found in 1 microbe, among them Escherichia coli; source PathBank
L-Xylulose 5-phosphate => L-ribulose 5-phosphate; enzyme: Putative L-ribulose-5-phosphate 3-epimerase SgbU; found in 1 microbe, among them Escherichia coli; source PathBank
Xylulose 5-phosphate => D-Ribulose 5-phosphate; enzyme: Ribulose-phosphate 3-epimerase; found in 1 microbe; source PathBank
S-Adenosylmethionine => 5'-Deoxyadenosine; enzyme: Neomycin C epimerase; found in 1 microbe; source RHEA